Organism: Pseudomonas aeruginosa PAO1
General function: Involved in lyase activity
Specific function: Catalyzes the cleavage of L-allo-threonine and L- threonine to glycine and acetaldehyde. L-threo-phenylserine and L- erythro-phenylserine are also good substrates

Pathways
Glycine, serine and threonine metabolism (pae00260); Metabolic pathways (pae01100); Microbial metabolism in diverse environments (pae01120)

Metabolites
Acetaldehyde; D-Alanine; Glycine; L-Alanine; L-Allothreonine; L-Threonine; Pyridoxal 5'-phosphate; Pyridoxamine 5'-phosphate; Pyruvic acid

Gene Ontology
Function: binding; catalytic activity; cofactor binding; lyase activity; pyridoxal phosphate binding
Process: cellular amino acid and derivative metabolic process; cellular amino acid metabolic process; cellular metabolic process; metabolic process

Protein: Low specificity L-threonine aldolase (ltaE, PA0902); also called Low specificity L-TA